TEX19 (Homo sapiens): relations recorded in Comparative Toxicogenomics Database
Pathway Commons computed the links between genes from records about chemicals. Many just mean that two genes share a chemical or a treatment in the cited papers.

TEX19 has its expression controlled by NOG [PMID 27188386].
TEX19 is affected by Copper [PMID 20971185]; S-(1,2-dichlorovinyl)-L-cysteine [PMID 33725128, 35811015]; Silver [PMID 26014281, 28959546]; aldehyde [PMID 25014914]; aristolochic acid A [PMID 33212167]; atrazine [PMID 22378314]; benzo[a]pyrene [PMID 26238291, 27901495]; bisphenol A [PMID 37244401]; butanal [PMID 26079696]; cadmium atom [PMID 31738976]; cetrorelix [PMID 18160741]; crotonaldehyde [PMID 20471460]; desogestrel [PMID 18160741]; dorsomorphin [PMID 27188386]; formaldehyde [PMID 23649840]; leflunomide [PMID 28988120]; lipopolysaccharide [PMID 35811015]; mercury dibromide [PMID 27188386]; p-chloromercuribenzoic acid [PMID 26272509, 27188386]; pentanal [PMID 26079696]; propanal [PMID 26079696]; quercetin [PMID 21632981]; silicon dioxide [PMID 25895662]; temozolomide [PMID 31758290]; testosterone enanthate [PMID 18160741].
TEX19 is affected by thapsigargin [PMID 29453283]; trichostatin A [PMID 24935251]; urethane [PMID 28818685]; valproic acid [PMID 19136453, 24935251, 25979313, 29154799].